RHEA:87111: (2E,7Z)-octadecadienoyl-CoA + H2O = (3R)-hydroxy-(7Z)-octadecenoyl-CoA

Left side:
- (2E,7Z)-octadecadienoyl-CoA [(2E,7Z)-octadecadi-2,7-enoyl-CoA(4−)]: CHEBI:232899; formula C39H62N7O17P3S, charge -4; SMILES CCCCCCCCCC/C=C\CCC/C=C/C(=O)SCCNC(=O)CCNC(=O)[C@H](O)C(C)(C)COP(=O)([O-])OP(=O)([O-])OC[C@H]1O[C@@H](n2cnc3c(N)ncnc32)[C@H](O)[C@@H]1OP(=O)([O-])[O-]
- H2O [water]: CHEBI:15377; formula H2O, charge 0; SMILES O
Right side:
- (3R)-hydroxy-(7Z)-octadecenoyl-CoA [(3R,7Z)-hydroxyoctadec-7-enoyl-CoA(4−)]: CHEBI:235455; formula C39H64N7O18P3S, charge -4; SMILES CCCCCCCCCC/C=C\CCC[C@@H](O)CC(=O)SCCNC(=O)CCNC(=O)[C@H](O)C(C)(C)COP(=O)([O-])OP(=O)([O-])OC[C@H]1O[C@@H](n2cnc3c(N)ncnc32)[C@H](O)[C@@H]1OP(=O)([O-])[O-]
Reaction SMILES (left to right): CCCCCCCCCC/C=C\CCC/C=C/C(=O)SCCNC(=O)CCNC(=O)[C@H](O)C(C)(C)COP(=O)([O-])OP(=O)([O-])OC[C@H]1O[C@@H](N2C=NC3=C2N=CN=C3N)[C@H](O)[C@@H]1OP(=O)([O-])[O-].[H]O[H]>>CCCCCCCCCC/C=C\CCC[C@@H](O)CC(=O)SCCNC(=O)CCNC(=O)[C@H](O)C(C)(C)COP(=O)([O-])OP(=O)([O-])OC[C@H]1O[C@@H](N2C=NC3=C2N=CN=C3N)[C@H](O)[C@@H]1OP(=O)([O-])[O-]
Status: preliminary, chemically balanced.
Comment: Inferred from experimental evidence in parent RHEA:78931.
Specific form of: a long-chain (3R)-hydroxyacyl-CoA = a long-chain (2E)-enoyl-CoA + H2O (RHEA:78931)

Enzymes curated in Swiss-Prot (3 proteins, 3 organisms):
- Homo sapiens (Human): HSD17B4, Peroxisomal multifunctional enzyme type 2 (P51659; physiological direction left-to-right; curator inference; PMID:15060085)
- Mus musculus (Mouse): Hsd17b4, Peroxisomal multifunctional enzyme type 2 (P51660; physiological direction left-to-right; by similarity)
- Rattus norvegicus (Rat): Hsd17b4, Peroxisomal multifunctional enzyme type 2 (P97852; physiological direction left-to-right; by similarity)

Literature: PMID:7042878, PMID:34532
